SUN2: pathway-derived functional interactions
Reactome functional interaction network. Organism: Homo sapiens.

SUN2 is functionally linked, without direction, to [same complex, shared input] ACD, H3-4, H4C1, LMNA, LMNB1, POT1, RAD21, REC8, SMC1A, SMC1B, SMC3, STAG1, STAG2, STAG3, SUN1, SYCP2, SYCP3, SYNE1, SYNE2, TERF1, TERF2, TERF2IP, TINF2.